Pathway figure: Single bolus injection of nicotinamide mono nucleotide increases systemic insulin sensitivity in association with activation of NAD salvage pathway in the liver and adipose tissue in mice
Paper: Single bolus injection of nicotinamide mono nucleotide increases systemic insulin sensitivity in association with activation of NAD salvage pathway in the liver and adipose tissue in mice. Shunsuke Hiroshige, et al. Endocr J. 2025 Sep 5;72(9). PMC12436074, F0

Caption: The working model diagram regarding the acute effect of single bolus administration of NMN on liver, adipose tissue, and muscle metabolism. Briefly, single bolus injection of NMN activates NAD+ salvage pathway and then reduces serum NEFA derived adipose tissue and liver, followed by enhanced insulin sensitivity in skeletal muscle about for at least 8 h
